exo-1,4-beta-D-glucosaminidase
EC 3.2.1.165
Class: Hydrolases > Glycosylases > Glycosidases, i.e. enzymes that hydrolyse O- and S-glycosyl compounds
Systematic name: chitosan exo-(1->4)-beta-D-glucosaminidase
Also called: CsxA; GlcNase; exochitosanase; GlmA; exo-beta-D-glucosaminidase; chitosan exo-1,4-beta-D-glucosaminidase

Reaction
Hydrolysis of chitosan or chitosan oligosaccharides to remove successive D-glucosamine residues from the non-reducing termini

Reactions in KEGG
D-Glucosamine + D-Glucosaminide <=> D-Glucosaminide + H2O (R01966)
D-Glucosamine + Chitosan(n) <=> Chitosan(n+1) + H2O (R06225)
Chitosan(n+1) + H2O <=> Chitosan(n) + D-Glucosamine (R08715)

Pathways
Amino sugar and nucleotide sugar metabolism (map00520)
Metabolic pathways (map01100)

Comment
Chitosan is a partially or totally N-deacetylated chitin derivative that is found in the cell walls of some phytopathogenic fungi and comprises D-glucosamine residues with a variable content of GlcNAc residues [4]. Acts specifically on chitooligosaccharides and chitosan, having maximal activity on chitotetraose, chitopentaose and their corresponding alcohols [1]. The enzyme can degrade GlcN-GlcNAc but not GlcNAc-GlcNAc [3]. A member of the glycoside hydrolase family 2 (GH-2) [4].

Orthologs
exo-1,4-beta-D-glucosaminidase (csxA, K15855)

History
EC 3.2.1.165 created 2008

References
Nanjo F et al. Purification and characterization of an exo-beta-D-glucosaminidase, a novel type of enzyme, from Nocardia orientalis. J Biol Chem 265:10088-94 (1990) PMID:2351651
Nogawa M et al. Purification and Characterization of Exo-beta-d-Glucosaminidase from a Cellulolytic Fungus, Trichoderma reesei PC-3-7. Appl Environ Microbiol 64:890-895 (1998) PMID:16349528
Fukamizo T et al. Exo-beta-D-glucosaminidase from Amycolatopsis orientalis: catalytic residues, sugar recognition specificity, kinetics, and synergism. Glycobiology 16:1064-72 (2006) PMID:16877749
Cote N et al. Two exo-beta-D-glucosaminidases/exochitosanases from actinomycetes define a new subfamily within family 2 of glycoside hydrolases. Biochem J 394:675-86 (2006) PMID:16316314
Ike M et al. Cloning and heterologous expression of the exo-beta-D-glucosaminidase-encoding gene (gls93) from a filamentous fungus, Trichoderma reesei PC-3-7. Appl Microbiol Biotechnol 72:687-95 (2006) PMID:16636831
